GRB14: pathway-derived functional interactions
Reactome functional interaction network. Organism: Homo sapiens.

- GRB14 acts on [activation] AKT1, AKT2, PRKCI, PRKCZ, SGK1.
- GRB14 is acted on by [catalysis, same complex, shared input] ANGPT1.
- GRB14 is functionally linked, without direction, to [same complex, shared input] INS, INSR, PDPK1, TEK.